Pathway: menaquinone biosynthesis
Organism: Burkholderia multivorans (strain ATCC 17616 / 249)

Class: Quinol/quinone metabolism

Sub-pathway: menaquinol from 1,4-dihydroxy-2-naphthoate
Step 2 of 2: Ubiquinone/menaquinone biosynthesis C-methyltransferase UbiE, gene ubiE (Bmul_0567), UniProt A9AFC0, EC 2.1.1.163, 2.1.1.201
  a 2-demethylmenaquinol + S-adenosyl-L-methionine = a menaquinol + S-adenosyl-L-homocysteine + H(+) [RHEA:42640]
  a 2-methoxy-6-(all-trans-polyprenyl)benzene-1,4-diol + S-adenosyl-L-methionine = a 5-methoxy-2-methyl-3-(all-trans-polyprenyl)benzene-1,4-diol + S-adenosyl-L-homocysteine + H(+) [RHEA:28286]
  Evidence for the pathway: by sequence model
